The H2Bub1 mechanism used to regulate defense responses to Vd-toxins in Arabidopsis
H2Bub1 Regulates RbohD-Dependent Hydrogen Peroxide Signal Pathway in the Defense Responses to Verticillium dahliae Toxins. Jun Zhao, et al. Plant Physiol. 2020 Jan;182(1):640-657. PMC6945848, F9

Model of the H2Bub1 mechanism used to regulate defense responses to Vd-toxins in Arabidopsis. In this model, HUB-mediated H2Bub1 regulates the expression of the NADPH oxidase RbohD and WRKY33 by enhancing the enrichment of H3K4me3 in response to Vd-toxins. H2Bub1 also affects posttranscriptional MAPK signaling. H2Bub1 is required for the activation of MPK3 and MPK6. Phosphorylation of WRKY33 by MPK3 and MPK6 regulates the expression of RbohD. Moreover, MPK3 and MPK6 associate with PTPs, which negatively regulate H2O2 production. The PTP-MPK3/6-WRKY pathway regulates H2O2 signals in the responses against Vd-toxins in Arabidopsis.
